Text mining of the figure suggests these Homo sapiens genes: MT-CO2, MT-CO1, PC, PGD
Text mining of the figure suggests these Mus musculus genes: oh, mt-Co2, mt-Co1, pc, H2, Pgd, tp

Caption: General overview of synthesis pathways for eicosanoids. The biosynthetic pathway for the arachidonic acid-derived eicosanoids described in this article. The figure shows the structures of the relevant eicosanoids (black), and indicates the enzymes involved in their biosynthesis (blue), as well as the GPCRs through which these eicosanoids signal (red). PGF2α can be synthesized through a number of different pathways.
Paper: Proinflammatory and Immunoregulatory Roles of Eicosanoids in T Cells. Anna Mari Lone, et al. Front Immunol. 2013;4:130. PMC3671288, F1
Pathway figure: General overview of synthesis pathways for eicosanoids
